Variant: MESP2 mutation
KEGG variant 145873v1, Homo sapiens
Type: Loss of function
Gene: MESP2  mesoderm posterior bHLH transcription factor 2

Variations
mutations; OmimVar: 605195

Networks
NOTCH signaling (nt06511)

Diseases
Spondylocostal dysostosis (H00517)

References
Zhou B et al. Notch signaling pathway: architecture, disease, and therapeutics. Signal Transduct Target Ther 7:95 (2022) PMID:35332121
